# FFAR2
Organism: Homo sapiens
Identifier: O15552
Protein name: Free fatty acid receptor 2

Regulation collected from pathway and interaction resources:
1. TNF (Tumor necrosis factor) acts on FFAR2 [CellTalkDB, HuRI; PMID 32103204]
2. 1032 acts on FFAR2 [Guide2Pharma; PMID 12496283, 12684041, 12711604, 21220428]
3. 176 acts on FFAR2 [Guide2Pharma; PMID 12496283, 12684041, 12711604, 21220428]
4. 264 acts on FFAR2 [Guide2Pharma; PMID 12496283, 12684041, 12711604, 21220428]
5. 125468 acts on FFAR2 [Guide2Pharma; PMID 21220428]
6. 81326 acts on FFAR2 [Guide2Pharma; PMID 21220428]

Intercellular roles and location: cell surface, extracellular, plasma membrane, plasma membrane transmembrane, receptor, transmembrane
SIGNOR pathways: GPCR_CRC